MNXR166644: hydrogenase (NAD(+), ferredoxin)

Reaction: 2 oxidized [2Fe-2S]-[ferredoxin] + 2 H2 + NAD(+) = 2 reduced [2Fe-2S]-[ferredoxin] + NADH
Not balanced or not checked.
EC numbers: 1.12.1.4 (hydrogenase (NAD(+), ferredoxin))

The same reaction in each source database:
- Rhea 30279: 2 H2 + 2 oxidized [2Fe-2S]-[ferredoxin] + NAD(+) = 2 reduced [2Fe-2S]-[ferredoxin] + NADH + 3 H(+)
